USP13 (Homo sapiens): relations recorded in Comparative Toxicogenomics Database
Pathway Commons computed the links between genes from records about chemicals. Many just mean that two genes share a chemical or a treatment in the cited papers.

USP13 has its expression controlled by INS [PMID 28628672]; NOG [PMID 27188386]; PPARA [PMID 19710929].
USP13 is affected by (-)-epigallocatechin 3-gallate [PMID 22079256]; 3-isobutyl-1-methyl-7H-xanthine [PMID 28628672]; 4,4'-sulfonyldiphenol [PMID 31601247]; Arsenic [PMID 16835338]; CGP 52608 [PMID 28238834]; Copper [PMID 20971185]; FR900359 [PMID 37730182]; aflatoxin B1 [PMID 22100608, 30157460]; all-trans-retinoic acid [PMID 15498508, 33167477]; aristolochic acid A [PMID 33212167]; benzo[a]pyrene [PMID 20064835, 22228805, 22316170]; benzo[e]pyrene [PMID 30157460]; bisphenol F [PMID 28628672]; butanal [PMID 26079696]; cadmium atom [PMID 35301059]; carbamazepine [PMID 25979313]; cobalt dichloride [PMID 19320972]; copper(II) sulfate [PMID 19549813]; dexamethasone [PMID 28628672]; dorsomorphin [PMID 27188386]; formaldehyde [PMID 23649840]; indometacin [PMID 28628672]; isobutanol [PMID 29432896]; lead diacetate [PMID 22839698]; methapyrilene [PMID 30157460].
USP13 is affected by nickel atom [PMID 25583101]; nickel sulfate [PMID 16780908]; phenylmercury acetate [PMID 26272509, 27188386]; pirinixic acid [PMID 19710929]; potassium chromate [PMID 22079256]; quercetin [PMID 21632981]; tamibarotene [PMID 15498508]; trichostatin A [PMID 28542535]; tris(2-butoxyethyl) phosphate [PMID 29024780]; valproic acid [PMID 23179753, 25979313, 28001369]; zinc protoporphyrin [PMID 22839698]; zoledronic acid [PMID 24714768].
USP13 is in a complex with RORA.